ESRRG
Organism: Homo sapiens
Identifier: P62508
Protein name: Estrogen-related receptor gamma

Regulation collected from pathway and interaction resources:
- NR0B2 (Nuclear receptor subfamily 0 group B member 2) activates ESRRG [BioGRID, HINT, HPRD, HuRI, Lit-BM-17, SignaLink3; PMID 21459093, 14963109, 20516075, 11705994, 23331499]
- NR0B1 (Nuclear receptor subfamily 0 group B member 1) activates ESRRG [HuRI, InnateDB, SignaLink3; PMID 25416956, 15604093, 16314306, 23331499]
- Signalling regulators without a cited paper, each inhibits ESRRG: ESR1 [Wang]
- NR0B2 (Nuclear receptor subfamily 0 group B member 2) represses transcription of ESRRG [GEREDB, SIGNOR; PMID 11705994, 19721712]
- NR0B1 (Nuclear receptor subfamily 0 group B member 1) represses transcription of ESRRG [GEREDB, TRRUST, DoRothEA confidence D; PMID 16314306]
- SIRT1 (NAD-dependent protein deacetylase sirtuin-1) induces transcription of ESRRG [TRRUST; PMID 19690166]
- hsa-miR-205-5p targets the mRNA of ESRRG [miRTarBase; PMID 23589079]
- Small molecules without a cited paper, each acts on ESRRG: 448537 [CancerDrugsDB]
- Binding partners, no direction known: ESRRA [BioGRID, HINT, HPRD, HuRI, Lit-BM-17; PMID 17488637, 18673300, 33961781, 15604093, 17157980]; ESRRB [HINT, HuRI; PMID 33961781]; ESRRG [HINT, HuRI, Lit-BM-17; PMID 11864604, 12180985, 15161930, 16307879, 16990259, 30657313, 31010838, 32758860, 36944284]; NCOA1 [HINT, HPRD, Lit-BM-17; PMID 11864604, 15161930, 15604093]; NRIP1 [HINT, HPRD, HuRI, Lit-BM-17; PMID 16439465, 16990259, 15604093]; PNRC2 [HINT, HPRD, HuRI, Lit-BM-17; PMID 14651967, 15604093]; PPARGC1A [BioGRID, DOMINO, HINT, HPRD, HuRI, IntAct, Lit-BM-17, SPIKE; PMID 15821111, 19171140, 18063693, 19914244, 12181319, 12470660]; PPARGC1B [HINT, HPRD, IntAct; PMID 33961781, 12470660, 20211142]; PROX1 [HINT, HPRD; PMID 33961781, 15604093]; PSMC5 [HuRI, IntAct; PMID 32296183, 38225382]

Intercellular roles and location: intracellular, receptor
SignaLink pathways: Nuclear hormone receptor